Reaction: Palmitoyl-[(hydroxy)phthioceranic acid synthase] (MNXM1089643) + AMP (MNXM728294) = hexadecanoyl-AMP (MNXM147120) + Peptidyl-carrier protein (MNXM162583)
Not balanced or not checked.

The same reaction in each source database:
- KEGG: (Palmitoyl)adenylate + Peptidyl-carrier protein <=> AMP + Palmitoyl-[(hydroxy)phthioceranic acid synthase]

Names: palmitate:holo-[(hydroxy)phthioceranic acid synthase] ligase; long-chain fatty acid adenylase/transferase FadD23
EC numbers: 6.2.1.57 (long-chain fatty acid adenylase/transferase FadD23)
Source identifiers: KEGG R12397
MetaNetX MNXR163817
